MNXR132277: subtilisin

Reaction: Ala-p-nitroanilide + Benzyloxycarbonyl-Ala = Benzyloxycarbonyl-Ala-Ala-p-nitroanilide + H2O
Not balanced or not checked.
EC numbers: 3.4.21.62 (subtilisin)

The same reaction in each source database:
- SABIO-RK 13726: H2O + Benzyloxycarbonyl-Ala-Ala-p-nitroanilide = Ala-p-nitroanilide + Benzyloxycarbonyl-Ala
